Protein: Jak2 (Janus kinase 2)
Organism: Mus musculus
Source: PhosphoSitePlus regulatory sites
Protein type: EC 2.7.10.2; KINASE; Kinase, protein; Oncoprotein; Protein kinase, TK; Protein kinase, tyrosine (non-receptor)
UniProt: Q62120

Modified sites with a known effect (17):
- Y201 phosphorylation: DQTPLAVyNSVSYKT | domain FERM_F2 | function: molecular association, regulation | protein binding: SHP-2 (induced) | note: Jak2 phosphorylation mediates binding to SHP-2, which is in a complex with AT-1 | PMID 17027227
- Y221 phosphorylation: VRAKIQDyHILTRKR | domain FERM_F2 | function: enzymatic activity, induced | PMID 15143187; 25002528
- Y317 phosphorylation: TEQDVQLyCDFPDII | domain Jak1_Phl | function: enzymatic activity, inhibited | PMID 19364823
- Y372 phosphorylation: FVSLIDGyYRLTADA | domain Jak1_Phl | function: protein stabilization; molecular association, regulation; phosphorylation; enzymatic activity, induced | process: transcription, induced; signaling pathway regulation | protein binding: JAK2 (induced); STAT1 (induced) | note: dimerization; induces autophosphorylation at Y1007; regulates JAK-STAT signaling, stabilization in active conformation | PMID 21726629
- Y373 phosphorylation: VSLIDGYyRLTADAH | domain Jak1_Phl | function: phosphorylation | note: induces autophosphorylation at Y1007 | PMID 21726629
- S523 phosphorylation: GISDVQIsPTLQRHN | function: enzymatic activity, inhibited; phosphorylation | PMID 16705159; 16705160; 19364823
- Y570 phosphorylation: VRREVGDyGQLHKTE | domain PK_Tyr_Ser-Thr | function: enzymatic activity, inhibited | PMID 15143187; 16705160; 19364823
- Y613 phosphorylation: HKHLVLNyGVCVCGE | domain PK_Tyr_Ser-Thr | function: enzymatic activity, induced | note: Y613E mutant shows constitutive activation of Jak2, which depends on the presence of EpoR | PMID 18160720
- S633 phosphorylation: QEFVKFGsLDTYLKK | function: activity, inhibited | process: carcinogenesis, induced; transcription, inhibited; signaling pathway regulation | note: regulates JAK2/STAT5 signaling pathway | PMID 36356831
- Y637 phosphorylation: KFGSLDTyLKKNKNS | domain PK_Tyr_Ser-Thr | function: enzymatic activity, induced | PMID 19364823
- Y813 phosphorylation: NSLFTPDyELLTEND | function: molecular association, regulation | protein binding: SH2-B-beta (induced); LNK (induced) | PMID 15121872; 28912580; 38417019
- Y868 phosphorylation: GSVEMCRyDPLQDNT | domain PK_Tyr_Ser-Thr | function: enzymatic activity, induced | PMID 20304997
- Y913 phosphorylation: QHDNIVKyKGVCYSA | domain PK_Tyr_Ser-Thr | function: enzymatic activity, inhibited | process: cell growth, altered | note: mutation Y913F increases activity of Jak2 in vitro | PMID 18682290
- Y966 phosphorylation: QICKGMEyLGTKRYI | domain PK_Tyr_Ser-Thr | function: enzymatic activity, induced | PMID 20304997
- Y972 phosphorylation: EYLGTKRyIHRDLAT | domain PK_Tyr_Ser-Thr | function: protein conformation; phosphorylation; enzymatic activity, induced | PMID 18636744; 20304997
- Y1007 phosphorylation: VLPQDKEyYKVKEPG | domain PK_Tyr_Ser-Thr | function: protein degradation; ubiquitination; enzymatic activity, induced | process: cell growth, induced; signaling pathway regulation | protein binding: SOCS1 (induced) | note: cytokine signaling pathway | PMID 11971965; 16705159; 16705160; 18160720; 20304997; 21685897; 24526685; 24614172; 30573679; 36356831; 9111318
- Y1008 phosphorylation: LPQDKEYyKVKEPGE | domain PK_Tyr_Ser-Thr | function: ubiquitination; enzymatic activity, induced | process: carcinogenesis, induced; cell growth, induced; signaling pathway regulation | PMID 16705159; 16705160; 18160720; 20304997; 21685897; 24614172; 33539470; 36356831; 36400972
